Pathway: urea degradation
Organism: Staphylococcus aureus (strain MSSA476)

Class: Nitrogen metabolism

Sub-pathway: CO(2) and NH(3) from urea (urease route)
Step 1 of 1: Urease subunit gamma, gene ureA (SAS2178), UniProt Q6G734, EC 3.5.1.5
  urea + 2 H2O + H(+) = hydrogencarbonate + 2 NH4(+) [RHEA:20557]
  Location: Cytoplasm
  Evidence for the pathway: by sequence model
Step 1 of 1: Urease subunit beta, gene ureB (SAS2179), UniProt Q6G733, EC 3.5.1.5
  urea + 2 H2O + H(+) = hydrogencarbonate + 2 NH4(+) [RHEA:20557]
  Location: Cytoplasm
  Evidence for the pathway: by sequence model
Step 1 of 1: Urease subunit alpha, gene ureC (SAS2180), UniProt Q6G732, EC 3.5.1.5
  urea + 2 H2O + H(+) = hydrogencarbonate + 2 NH4(+) [RHEA:20557]
  Cofactors: Ni cation
  Location: Cytoplasm
  Evidence for the pathway: by sequence model
